Type: synthetic organic, approved drug

Targets:
- Organic anion transporter 3 [SLC22A8] (inhibitor, inhibition; pIC50 7.6; human; PMID 11909604)
- Organic anion transporter 4 [SLC22A11] (inhibitor, inhibition; pKi 6.7; human; PMID 11909604)

Ligand: cefalotin